# Dbh+Slc6a2
Organism: Mus musculus

Receptors in cell-cell communication lists:
1. Adra1a (Alpha-1A adrenergic receptor): listed by CellChatDB v2; Noradrenaline signalling; non-protein signaling
2. Adra1b (Alpha-1B adrenergic receptor): listed by CellChatDB v2; Noradrenaline signalling; non-protein signaling
3. Adra1d (Alpha-1D adrenergic receptor): listed by CellChatDB v2; Noradrenaline signalling; non-protein signaling
4. Adra2a (Alpha-2A adrenergic receptor): listed by CellChatDB v2; Noradrenaline signalling; non-protein signaling
5. Adra2b (Alpha-2B adrenergic receptor): listed by CellChatDB v2; Noradrenaline signalling; non-protein signaling
6. Adra2c (Alpha-2C adrenergic receptor): listed by CellChatDB v2; Noradrenaline signalling; non-protein signaling
7. Adrb1 (Beta-1 adrenergic receptor): listed by CellChatDB v2; Noradrenaline signalling; non-protein signaling
8. Adrb2 (Beta-2 adrenergic receptor): listed by CellChatDB v2; Noradrenaline signalling; non-protein signaling
9. Adrb3 (Beta-3 adrenergic receptor): listed by CellChatDB v2; Noradrenaline signalling; non-protein signaling